One subsystem of iSynCJ816, a genome-scale metabolic model of Synechocystis sp. PCC 6803: 26 reactions and 9 genes.
The model file names no subsystems; reactions are grouped by the subsystem or pathway that their identifiers have in BiGG, VMH, KEGG or MetaCyc, so a group may be only a fragment of its pathway.

1. 3-hydroxyacyl-[acyl-carrier-protein] dehydratase (n-C4:0)
   (R)-3-Hydroxybutanoyl-[acyl-carrier protein] => But-2-enoyl-[acyl-carrier protein] + H2O  (cytosol)
   Genes: fabZ

2. 3-oxoacyl-[acyl-carrier-protein] reductase (n-C4:0)
   (R)-3-Hydroxybutanoyl-[acyl-carrier protein] + NADP+ <=> Acetoacetyl-ACP + H+ + NADPH  (cytosol)
   Genes: fabG or SGL_RS12965 or Sll5079

3. Glycerol-3-phosphate acyltransferase (C18 1)
   Glycerol 3-phosphate + Cis-octadec-9-enoyl-[acyl-carrier protein] (n-C18 1) => 1-octadec-9-enoyl-sn-glycerol 3-phosphate + Acyl carrier protein  (cytosol)
   Genes: SGL_RS04070 or plsY

4. 1-octadec-enoyl-sn-glycerol 3-phosphate O-acyltransferase (n-C18 1)
   1-octadec-9-enoyl-sn-glycerol 3-phosphate + Cis-octadec-9-enoyl-[acyl-carrier protein] (n-C18 1) => Acyl carrier protein + 1,2-dioctadec-9-enoyl-sn-glycerol 3-phosphate  (cytosol)
   Genes: SGL_RS12400

5. CDP-diacylglycerol synthetase (n-C18 1)
   CTP C9H12N3O14P3 + H+ + 1,2-dioctadec-9-enoyl-sn-glycerol 3-phosphate => CDP-1,2-dioctadec-9-enoylglycerol + Diphosphate  (cytosol)
   Genes: SGL_RS07110

6. Phosphatidylglycerol synthase (n-C18 1)
   CDP-1,2-dioctadec-9-enoylglycerol + Glycerol 3-phosphate => CMP C9H12N3O8P + H+ + Phosphatidylglycerophosphate (dioctadec-9-enoyl, n-C18 1)  (cytosol)
   Genes: pgsA

7. Phosphatidylglycerol phosphate phosphatase (n-C18 1)
   H2O + Phosphatidylglycerophosphate (dioctadec-9-enoyl, n-C18 1) => Phosphatidylglycerol (dioctadec-9-enoyl, n-C18 1) + Phosphate  (cytosol)

8. Glycerol-3-phosphate acyltransferase (C18 2)
   Glycerol 3-phosphate + Linoleoyl-ACP (n-C18 2ACP) => 1-octadec-9-12-dienoyl-sn-glycerol 3-phosphate + Acyl carrier protein  (cytosol)
   Genes: SGL_RS04070 or plsY

9. 1-octadec-enoyl-sn-glycerol 3-phosphate O-acyltransferase (n-C18 2)
   1-octadec-9-12-dienoyl-sn-glycerol 3-phosphate + Linoleoyl-ACP (n-C18 2ACP) => Acyl carrier protein + 1,2-dioctadec-9-12-dienoyl-sn-glycerol 3-phosphate  (cytosol)
   Genes: SGL_RS12400

10. CDP-diacylglycerol synthetase (n-C18 2)
   CTP C9H12N3O14P3 + H+ + 1,2-dioctadec-9-12-dienoyl-sn-glycerol 3-phosphate => CDP-1,2-dioctadec-9-12-dienoylglycerol + Diphosphate  (cytosol)
   Genes: SGL_RS07110

11. Phosphatidylglycerol synthase (n-C18 2)
   CDP-1,2-dioctadec-9-12-dienoylglycerol + Glycerol 3-phosphate => CMP C9H12N3O8P + H+ + Phosphatidylglycerophosphate (dioctadec-9-12-dienoyl, n-C18 2)  (cytosol)
   Genes: pgsA

12. Phosphatidylglycerol phosphate phosphatase (n-C18 2)
   H2O + Phosphatidylglycerophosphate (dioctadec-9-12-dienoyl, n-C18 2) => Phosphatidylglycerol (dioctadec-9-12-dienoyl, n-C18 2) + Phosphate  (cytosol)

13. Glycerol-3-phosphate acyltransferase (C18 3)
   Glycerol 3-phosphate + OctadecatetraenoilACP => 1-octadec-6-9-12-15-tetraenoyl-sn-glycerol 3-phosphate + Acyl carrier protein  (cytosol)
   Genes: SGL_RS04070 or plsY

14. 1-octadec-enoyl-sn-glycerol 3-phosphate O-acyltransferase (n-C18 4)
   1-octadec-6-9-12-15-tetraenoyl-sn-glycerol 3-phosphate + OctadecatetraenoilACP => Acyl carrier protein + 1,2-dioctadec-6-9-12-15-tetraenoyl-sn-glycerol 3-phosphate  (cytosol)
   Genes: SGL_RS12400

15. CDP-diacylglycerol synthetase (n-C18 4)
   CTP C9H12N3O14P3 + H+ + 1,2-dioctadec-6-9-12-15-tetraenoyl-sn-glycerol 3-phosphate => CDP-1,2-dioctadec-6-9-12-15-tetraenoylglycerol + Diphosphate  (cytosol)
   Genes: SGL_RS07110

16. Phosphatidylglycerol synthase (n-C18 4)
   CDP-1,2-dioctadec-6-9-12-15-tetraenoylglycerol + Glycerol 3-phosphate => CMP C9H12N3O8P + H+ + Phosphatidylglycerophosphate (dioctadec-6-9-12-15-tetraenoyl, n-C18 4)  (cytosol)
   Genes: pgsA

17. Phosphatidylglycerol phosphate phosphatase (n-C18 4)
   H2O + Phosphatidylglycerophosphate (dioctadec-6-9-12-15-tetraenoyl, n-C18 4) => Phosphatidylglycerol (dioctadec-6-9-12-15-tetraenoyl, n-C18 4) + Phosphate  (cytosol)

18. Glycerol-3-phosphate acyltransferase (C18 3)
   Glycerol 3-phosphate + A-lineloyl-ACP (n-C18 3ACP) => 1-octadec-9-12-15-trienoyl-sn-glycerol 3-phosphate + Acyl carrier protein  (cytosol)
   Genes: SGL_RS04070 or plsY

19. Glycerol-3-phosphate acyltransferase (C18 4)
   Glycerol 3-phosphate + G-linolenoilACP => 1-octadec-6-9-12trienoyl-sn-glycerol 3-phosphate + Acyl carrier protein  (cytosol)
   Genes: SGL_RS04070 or plsY

20. 1-octadec-enoyl-sn-glycerol 3-phosphate O-acyltransferase (n-C18 3)
   1-octadec-6-9-12trienoyl-sn-glycerol 3-phosphate + G-linolenoilACP => Acyl carrier protein + 1,2-dioctadec-6-9-12-trienoyl-sn-glycerol 3-phosphate  (cytosol)
   Genes: SGL_RS12400

21. CDP-diacylglycerol synthetase (n-C18 3)
   CTP C9H12N3O14P3 + H+ + 1,2-dioctadec-6-9-12-trienoyl-sn-glycerol 3-phosphate => CDP-1,2-dioctadec-6-9-12-trienoylglycerol + Diphosphate  (cytosol)
   Genes: SGL_RS07110

22. Phosphatidylglycerol synthase (n-C18 3)
   CDP-1,2-dioctadec-6-9-12-trienoylglycerol + Glycerol 3-phosphate => CMP C9H12N3O8P + H+ + Phosphatidylglycerophosphate (dioctadec-6-9-12-trienoyl, n-C18 3)  (cytosol)
   Genes: pgsA

23. Phosphatidylglycerol phosphate phosphatase (n-C18 3)
   H2O + Phosphatidylglycerophosphate (dioctadec-6-9-12-trienoyl, n-C18 3) => Phosphatidylglycerol (dioctadec-6-9-12-trienoyl, n-C18 3) + Phosphate  (cytosol)

24. CDP-diacylglycerol synthetase (n-C18 3)
   CTP C9H12N3O14P3 + H+ + 1,2-dioctadec-9-12-15-trienoyl-sn-glycerol 3-phosphate => CDP-1,2-dioctadec-9-12-15-trienoylglycerol + Diphosphate  (cytosol)
   Genes: SGL_RS07110

25. Phosphatidylglycerol synthase (n-C18 3)
   CDP-1,2-dioctadec-9-12-15-trienoylglycerol + Glycerol 3-phosphate => CMP C9H12N3O8P + H+ + Phosphatidylglycerophosphate (dioctadec-9-12-15-trienoyl, n-C18 3)  (cytosol)
   Genes: pgsA

26. Phosphatidylglycerol phosphate phosphatase (n-C18 3)
   H2O + Phosphatidylglycerophosphate (dioctadec-9-12-15-trienoyl, n-C18 3) => Phosphatidylglycerol (dioctadec-9-12-15-trienoyl, n-C18 3) + Phosphate  (cytosol)

Genes: fabZ, fabG, SGL_RS12965, Sll5079, pgsA, SGL_RS04070, plsY, SGL_RS12400, SGL_RS07110

Subsystem: Fatty acid biosynthesis